Organism: Escherichia coli O157:H7 (strain EC4115 / EHEC)

Sub-pathway: protein N(6)-(lipoyl)lysine from octanoyl-[acyl-carrier-protein]
Step 1 of 2: Octanoyltransferase, gene lipB (ECH74115_0718), UniProt B5YQI1, EC 2.3.1.181
  octanoyl-[ACP] + L-lysyl-[protein] = N(6)-octanoyl-L-lysyl-[protein] + holo-[ACP] + H(+) [RHEA:17665]
  Location: Cytoplasm
  Function: Catalyzes the transfer of endogenously produced octanoic acid from octanoyl-acyl-carrier-protein onto the lipoyl domains of lipoate-dependent enzymes. Lipoyl-ACP can also act as a substrate although octanoyl-ACP is likely to be the physiological substrate.
  Evidence for the pathway: by sequence model
Step 2 of 2: Lipoyl synthase, gene lipA (ECH74115_0716), UniProt B5YQH9, EC 2.8.1.8
  [[Fe-S] cluster scaffold protein carrying a second [4Fe-4S](2+) cluster] + N(6)-octanoyl-L-lysyl-[protein] + 2 oxidized [2Fe-2S]-[ferredoxin] + 2 S-adenosyl-L-methionine + 4 H(+) = [[Fe-S] cluster scaffold protein] + N(6)-[(R)-dihydrolipoyl]-L-lysyl-[protein] + 4 Fe(3+) + 2 hydrogen sulfide + 2 5'-deoxyadenosine + 2 L-methionine + 2 reduced [2Fe-2S]-[ferredoxin] [RHEA:16585]
  Cofactors: [4Fe-4S] cluster
  Location: Cytoplasm
  Function: Catalyzes the radical-mediated insertion of two sulfur atoms into the C-6 and C-8 positions of the octanoyl moiety bound to the lipoyl domains of lipoate-dependent enzymes, thereby converting the octanoylated domains into lipoylated derivatives.
  Evidence for the pathway: by sequence model

Pathway: protein lipoylation via endogenous pathway (protein modification) in Escherichia coli O157:H7 (strain EC4115 / EHEC).
